Organism: Homo sapiens

Regulation collected from pathway and interaction resources:
MECP2 (Methyl-CpG-binding protein 2) activates [this gene product] [SIGNOR; PMID 18511691]
Signalling regulators without a cited paper, each inhibits [this gene product]: BCL2, GAST, GHRH [Wang]
Signalling regulators without a cited paper, each activates [this gene product]: CCK, GCG, GRP [Wang]
CREB1 (Cyclic AMP-responsive element-binding protein 1) induces transcription of [this gene product] [ExTRI, GOA, NTNU.Curated; PMID 1347642, 1350057, 1352885, 1655749, 1974651, 7745688, 7799950, 8393039, 8794339]
ATF1 (Cyclic AMP-dependent transcription factor ATF-1) induces transcription of [this gene product] [ExTRI, GOA; PMID 10766345, 1655749]
FOSB+JUN complex induces transcription of [this gene product] [ExTRI, NTNU.Curated; PMID 1974651, 7631795]
FOSB+JUNB complex induces transcription of [this gene product] [ExTRI, NTNU.Curated; PMID 1974651, 7631795]
FOSB+JUND complex induces transcription of [this gene product] [ExTRI, NTNU.Curated; PMID 1974651, 7631795]
FOSL1+JUN complex induces transcription of [this gene product] [ExTRI, NTNU.Curated; PMID 1974651, 7631795]
FOSL1+JUNB complex induces transcription of [this gene product] [ExTRI, NTNU.Curated; PMID 1974651, 7631795]
FOSL1+JUND complex induces transcription of [this gene product] [ExTRI, NTNU.Curated; PMID 1974651, 7631795]
FOSL2+JUN complex induces transcription of [this gene product] [ExTRI, NTNU.Curated; PMID 1974651, 7631795]
FOSL2+JUNB complex induces transcription of [this gene product] [ExTRI, NTNU.Curated; PMID 1974651, 7631795]
FOSL2+JUND complex induces transcription of [this gene product] [ExTRI, NTNU.Curated; PMID 1974651, 7631795]
FOS+JUN complex induces transcription of [this gene product] [ExTRI, NTNU.Curated; PMID 1974651, 7631795]
FOS+JUNB complex induces transcription of [this gene product] [ExTRI, NTNU.Curated; PMID 1974651, 7631795]
FOS+JUND complex induces transcription of [this gene product] [ExTRI, NTNU.Curated; PMID 1974651, 7631795]
JUN complex induces transcription of [this gene product] [ExTRI, NTNU.Curated; PMID 1974651, 7631795]
JUNB complex induces transcription of [this gene product] [ExTRI, NTNU.Curated; PMID 1974651, 7631795]
JUNB+JUND complex induces transcription of [this gene product] [ExTRI, NTNU.Curated; PMID 1974651, 7631795]
JUND complex induces transcription of [this gene product] [ExTRI, NTNU.Curated; PMID 1974651, 7631795]
JUN+JUNB complex induces transcription of [this gene product] [ExTRI, NTNU.Curated; PMID 1974651, 7631795]
JUN+JUND complex induces transcription of [this gene product] [ExTRI, NTNU.Curated; PMID 1974651, 7631795]
ELK1 (ETS domain-containing protein Elk-1) induces transcription of [this gene product] [ExTRI, NTNU.Curated; PMID 7499246]
FOS (Protein c-Fos) induces transcription of [this gene product] [ExTRI, NTNU.Curated; PMID 1974651]
GATA3 (Trans-acting T-cell-specific transcription factor GATA-3) induces transcription of [this gene product] [DoRothEA-A, HTRI, HTRIdb, PAZAR, DoRothEA confidence A; PMID 19559773]
NR3C1 (Glucocorticoid receptor) induces transcription of [this gene product] [ExTRI, NTNU.Curated; PMID 7914402]
Small molecules without a cited paper, each acts on [this gene product]: 2733335 [CancerDrugsDB]

Intercellular roles and location: extracellular, intracellular, ligand, secreted

Target: SST
Identifier: P61278
Protein name: Somatostatin